# vanillate O-demethylase oxygenase subunit (vanA, PA4904)

Organism: Pseudomonas aeruginosa PAO1
Location: Cytoplasmic
General function: carbon utilization, aromatic compound catabolic process, cellular catabolic process, oxidation-reduction process
Specific function: oxidoreductase activity, 2 iron, 2 sulfur cluster binding, iron ion binding, oxidoreductase activity, acting on paired donors, with incorporation or reduction of molecular oxygen

## Gene Ontology
Function: oxidoreductase activity; 2 iron, 2 sulfur cluster binding; iron ion binding; oxidoreductase activity, acting on paired donors, with incorporation or reduction of molecular oxygen
Process: carbon utilization; aromatic compound catabolic process; cellular catabolic process; oxidation-reduction process